Protein: A1cf (APOBEC1 complementation factor)
Species: Rattus norvegicus
Database: PhosphoSitePlus regulatory sites
Protein type: Hydrolase; RNA processing; RNA-binding
UniProt: Q923K9

Modified sites with a known effect (2):
- S154 phosphorylation: KKREEILsEMKKVTE | domain RRM_1 | function: activity, induced | note: enhances ApoB mRNA editing | PMID 17229474
- S368 phosphorylation: PATKGHLsNRALIRT | function: activity, induced | note: enhances ApoB mRNA editing | PMID 17229474
